Reaction: diphosphate + ent-pimara-8(14),15-diene = ent-copalyl diphosphate
Mass and charge balanced.
Compounds:
- diphosphate (MNXM11; chebi:33019), HO7P2, charge -3, SMILES [H]OP(=O)([O-])OP(=O)([O-])[O-]
- ent-pimara-8(14),15-diene (MNXM5148; chebi:50063), C20H32, charge 0, SMILES C=C[C@]1(C)C=C2CC[C@@H]3C(C)(C)CCC[C@@]3(C)[C@@H]2CC1
- ent-copalyl diphosphate (MNXM720; chebi:58553), C20H33O7P2, charge -3, SMILES C=C1CC[C@@H]2C(C)(C)CCC[C@@]2(C)[C@@H]1CC/C(C)=C/COP(=O)([O-])OP(=O)([O-])[O-]

The same reaction in each source database:
- KEGG: ent-Copalyl diphosphate <=> ent-Pimara-8(14),15-diene + Diphosphate
- MetaCyc: (-)-ent-copalyl diphosphate => ent-pimara-8(14),15-diene + diphosphate
- Rhea: ent-copalyl diphosphate = ent-pimara-8(14),15-diene + diphosphate
- ModelSEED: Copalyl diphosphate = PPi + H+ + ent-Pimara-8(14),15-diene

Names: ent-copalyl-diphosphate diphosphate-lyase [ent-pimara-8(14),15-diene-forming]; ent-Copalyl-diphosphate diphosphate-lyase [ent-pimara-8(14),15-diene-forming]; OsKS5; R09121; ent-pimara-8(14),15-diene synthase
EC numbers: 4.2.3.30 (ent-pimara-8(14),15-diene synthase)
Source identifiers: KEGG R09121, MetaCyc RXN-7788, Rhea 25540, ModelSEED rxn15985
MetaNetX MNXR112561
